Type: complex
Organism: Homo sapiens

Targets:
[this complex] is a component of PAQosome co-chaperone complex (complex). PMID 30484152

Regulator: URI1 prefoldin co-chaperone
Identifier: SIGNOR-C514
Members: PFDN6, URI1, PDRG1, UXT, PFDN2